# Slc14a2 (solute carrier family 14 member 2)

Organism: Rattus norvegicus
Source: PhosphoSitePlus regulatory sites

Modified sites with a known effect (3):
- S486 phosphorylation: TVFPRRKsVFHIEWS | function: activity, induced; molecular association, regulation; intracellular localization | protein binding: SNAPIN (induced) | note: apical plasma membrane accumulation | PMID 18495802; 20071460; 20457831; 22205230; 25377918
- S499 phosphorylation: WSSIRRRsKVFGKSE | function: activity, induced; molecular association, regulation; intracellular localization | protein binding: SNAPIN (induced) | note: apical plasma membrane accumulation | PMID 18495802; 20457831; 25377918
- T524 phosphorylation: PYLYRKPtVELLDLN | function: activity, induced | PMID 18495802

Protein type: Membrane protein, integral; Membrane protein, multi-pass; Transporter; Transporter, SLC family
UniProt: Q62668
